Isopentenyl diphosphate biosynthesis via DXP pathway in Clostridium novyi (strain NT)

Class: Isoprenoid biosynthesis

Sub-pathway: isopentenyl diphosphate from 1-deoxy-D-xylulose 5-phosphate
Step 1 of 6: 1-deoxy-D-xylulose 5-phosphate reductoisomerase, gene dxr (NT01CX_2143), UniProt A0Q0R4, EC 1.1.1.267
  1-deoxy-D-xylulose 5-phosphate + NADPH + H(+) => 2-C-methyl-D-erythritol 4-phosphate + NADP(+) [RHEA:13717]
  Cofactors: Mg(2+), Mn(2+)
  Function: Catalyzes the NADPH-dependent rearrangement and reduction of 1-deoxy-D-xylulose-5-phosphate (DXP) to 2-C-methyl-D-erythritol 4-phosphate (MEP).
  Evidence for the pathway: by sequence model
Step 2 of 6: 2-C-methyl-D-erythritol 4-phosphate cytidylyltransferase, gene ispD (NT01CX_1092), UniProt A0PXS4, EC 2.7.7.60
  2-C-methyl-D-erythritol 4-phosphate + CTP + H(+) = 4-CDP-2-C-methyl-D-erythritol + diphosphate [RHEA:13429]
  Function: Catalyzes the formation of 4-diphosphocytidyl-2-C-methyl-D-erythritol from CTP and 2-C-methyl-D-erythritol 4-phosphate (MEP).
  Evidence for the pathway: by sequence model
Step 3 of 6: 4-diphosphocytidyl-2-C-methyl-D-erythritol kinase, gene ispE (NT01CX_0566), UniProt A0Q330, EC 2.7.1.148
  4-CDP-2-C-methyl-D-erythritol + ATP = 4-CDP-2-C-methyl-D-erythritol 2-phosphate + ADP + H(+) [RHEA:18437]
  Evidence for the pathway: by sequence model
Step 4 of 6: 2-C-methyl-D-erythritol 2,4-cyclodiphosphate synthase, gene ispF (NT01CX_0736), UniProt A0Q3K0, EC 4.6.1.12
  4-CDP-2-C-methyl-D-erythritol 2-phosphate = 2-C-methyl-D-erythritol 2,4-cyclic diphosphate + CMP [RHEA:23864]
  Cofactors: a divalent metal cation
  Evidence for the pathway: by sequence model
